Candidate Homo sapiens genes, from OCR of the figure and alias matching: AKT1, PRKCA, PLA2G2A

Caption: Summary figure of key findings in the study.
Paper: Network Pharmacology Study on Morus alba L. Leaves: Pivotal Functions of Bioactives on RAS Signaling Pathway and Its Associated Target Proteins against Gout. Ki Kwang Oh, et al. Int J Mol Sci. 2021 Sep;22(17):9372. PMC8431517, F10
Pathway figure: Network Pharmacology Study on Morus alba L. Leaves: Pivotal Functions of Bioactives on RAS Signaling Pathway and Its Associated Target Proteins against Gout
